Drug: Etidocaine hydrochloride
KEGG drug D00737
Also called: Duranest (TN)

Properties
- Formula: C17H28N2O. HCl
- Exact mass: 312.1968
- Mol weight: 312.88

Efficacy
- Anesthetic (local)

Targets
- SCN1A
- SCN2A
- SCN3A
- SCN4A
- SCN5A
- SCN8A
- SCN9A
- SCN10A

Pathways of the targets
- Dopaminergic synapse (hsa04728)

Class
- Neuropsychiatric agent
- DG02030  Anesthetics
- DG01675  Local anesthetic
- DG01673  Amide type local anesthetic

Classification
- Anatomical Therapeutic Chemical (ATC) classification > N NERVOUS SYSTEM > N01 ANESTHETICS > N01B ANESTHETICS, LOCAL > N01BB Amides > N01BB07 Etidocaine
- Drug groups > Neuropsychiatric agent > DG02030  Anesthetics > DG01675  Local anesthetic > DG01673  Amide type local anesthetic > DG00804  Etidocaine
- Target-based classification of drugs > Ion channels > Voltage-gated ion channels > Sodium channels > SCN1A
- Target-based classification of drugs > Ion channels > Voltage-gated ion channels > Sodium channels > SCN2A
- Target-based classification of drugs > Ion channels > Voltage-gated ion channels > Sodium channels > SCN3A
- Target-based classification of drugs > Ion channels > Voltage-gated ion channels > Sodium channels > SCN4A
- Target-based classification of drugs > Ion channels > Voltage-gated ion channels > Sodium channels > SCN5A
- Target-based classification of drugs > Ion channels > Voltage-gated ion channels > Sodium channels > SCN8A
- Target-based classification of drugs > Ion channels > Voltage-gated ion channels > Sodium channels > SCN9A
- Target-based classification of drugs > Ion channels > Voltage-gated ion channels > Sodium channels > SCN10A

Comment
- ATC code: N01BB07
- Chemical structure group: DG00804

Cross-references
- CAS: 36637-19-1
- PubChem: 7847802
- ChEBI: 4905
- LigandBox: D00737
- J-GLOBAL: J399.899A
